TAL2 (T-cell acute lymphocytic leukemia 2)
Signalling relations curated in SPIKE. Organism: Homo sapiens.

Interacts with: GRB2 [PMID 17474147]